A KEGG ortholog group

[Pathways]
  Photosynthesis (map00195)
  Metabolic pathways (map01100)

[Modules]
  Cytochrome b6f complex (M00162)

[Functional classification]
  KEGG Orthology (KO) > Brite Hierarchies > Protein families: metabolism > Photosynthesis proteins
  Photosynthesis proteins > Photosystem and electron transport system > Cytochrome b6/f complex [OT]

The ortholog described above: cytochrome b6
KEGG ortholog K02635
Symbol: petB

[Genes in model organisms]
  Arabidopsis thaliana (thale cress): petB
  Oryza sativa japonica (Japanese rice): petB
  Synechocystis sp. PCC 6803: petB

[Cross-references]
  COG: COG1290
